The Nucleoside-specific Channel-forming Outer Membrane Porin (Tsx) Family (TC 1.B.10)

Transporter Classification Database family. Class 1: Channels/Pores; subclass 1.B: β-Barrel Porins. Superfamily: Outer Membrane Pore-forming Protein I (OMPP-I) Superfamily.

Functionally characterized proteins of the Tsx family are closely related proteins from enteric bacteria and their close relatives specific for nucleosides. They are of about 270 amino acyl residues in length and form monomeric 12-stranded β-barrel porins. They transport ribo- and deoxyribonucleosides as well as the antibiotic, abicidin, and they serve as receptors for bacteriophage and colicins. They possess a distant homologue in Vibrio parahaemolyticus (OmpK) which also serves as a phage receptor.

The crystal structure of Tsx of E. coli is known ± nucleoside (Ye and van den Berg, 2004). The monomeric 12-stranded β-barrel has a long narrow channel spanning the outer membrane. The channel is shaped like a keyhole and contains two well-defined nucleoside binding sites. The base moiety of the nucleoside is located in the narrow part of the keyhole, while the sugar occupies the wider opening. Pairs of aromatic residues and flanking ionizable residues are involved in nucleoside binding. Nucleoside transport presumably occurs by diffusion from one binding site to the next.

The generalized transport reaction catalyzed by charaterized members of the Tsx family is:

Nucleoside (out) Nucleoside (periplasm).